Mabuterol hydrochloride (JAN)
KEGG drug D01589
Also called: Broncholin (TN)

Properties
- Formula: C13H18ClF3N2O. HCl
- Exact mass: 346.0827
- Mol weight: 347.20

Efficacy
- Bronchodilator, beta2-Adrenergic receptor agonist

Targets
- ADRB2

Pathways of the targets
- Calcium signaling pathway (hsa04020)
- cAMP signaling pathway (hsa04024)
- Neuroactive ligand-receptor interaction (hsa04080)

Interactions
- Drug interaction

Class
- Cardiovascular agent
- DG01456  Adrenergic receptor agonist
- DG01455  beta-Adrenergic receptor agonist
- DG01452  beta2-Adrenergic receptor agonist

Classification
- Drug groups > Cardiovascular agent > DG01456  Adrenergic receptor agonist > DG01455  beta-Adrenergic receptor agonist > DG01452  beta2-Adrenergic receptor agonist
- Target-based classification of drugs > G Protein-coupled receptors > Rhodopsin family > Adrenaline > ADRB2

Comment
- Phenethylamine derivative

Cross-references
- CAS: 54240-36-7
- PubChem: 7848652
- ChEBI: 31791
- LigandBox: D01589
- NIKKAJI: J245.493I
